SUZ12 (SUZ12 polycomb repressive complex 2 subunit)
Homo sapiens, PhosphoSitePlus regulatory sites

Protein type: C2H2-type zinc finger protein; Oncoprotein; Transcription factor
UniProt: Q15022

Modified sites with a known effect (4):
- S539 phosphorylation: RPKRTKAsMSEFLES | function: molecular association, regulation; ubiquitination | protein binding: EZH2 (disrupted) | PMID 25855382
- S541 phosphorylation: KRTKASMsEFLESED | function: molecular association, regulation; ubiquitination | protein binding: EZH2 (disrupted) | PMID 25855382
- S546 phosphorylation: SMSEFLEsEDGEVEQ | domain VEFS-Box | function: molecular association, regulation; ubiquitination | protein binding: EZH2 (disrupted) | PMID 25855382
- S583 phosphorylation: PQEMEVDsEDEKDPE | domain VEFS-Box | function: molecular association, regulation; protein conformation; enzymatic activity, induced | process: cell differentiation, altered; transcription, inhibited | protein binding: H3 (induced) | other binding: DNA (induced) | note: induces histone methylation | PMID 36351927
